Activation of the COX-2/mPGES-1/PGE-2 cascade through the NLRP3 inflammasome contributes to Angiostrongylus cantonensis-induced eosinophilic meningoencephalitis
Activation of the COX-2/mPGES-1/PGE-2 cascade through the NLRP3 inflammasome contributes to Angiostrongylus cantonensis-induced eosinophilic meningoencephalitis. Ke-Min Chen, et al. Parasitol Res. 2025 Jan 20;124(1). PMC11753341, F10

A schematic diagram illustrating the proposed signaling pathway involved in Angiostrongylus cantonensis-induced COX-2, mPGES-1 and PGE2: COX-2 is an inducible enzyme that converts arachidonic acid into PGH2, which is further transformed into prostaglandins, including PGE-2. Inflammatory PGE2 is produced from PGH2 by an enzyme called microsomal prostaglandin E synthase-1 (mPGES-1). In a murine model of angiostrongyliasis meningoencephalitis, inhibition of NLRP3 led to decreased expression of COX-2 and mPGES-1. Additionally, treatment with MCC950, NS398 or MF63 suppressed eosinophil count by reducing MMP-9 activities by inhibiting the COX-2/mPGES-1/PGE2 pathway. These findings reveal the involvement of COX-2/mPGES-1/PGE2-mediated signaling pathways in the regulation of MMP-9 activity and subsequent eosinophilic meningoencephalitis
